ESYT2
Organism: Homo sapiens

Complexes listed under this subunit:
- ESYT2 x2 [PDB; PDB:4p42, PDB:4npj]